hsa-miR-5089-3p
Homo sapiens, miRTarBase

Content: experimentally tested microRNA to target interactions; genes are those of the organism named

Weak evidence from HITS-CLIP, PMID 19536157 (3):
SMAD2, CDCA4, SKIDA1

Weak evidence from HITS-CLIP, PMID 23313552 (4):
FBXL18, PDS5A, SFT2D3, SOS1

Weak evidence from HITS-CLIP, PMID 23824327 (4):
- ADCY6 (adenylate cyclase 6)
- CKAP4 (cytoskeleton associated protein 4)
- PALM2AKAP2 (PALM2 and AKAP2 fusion)
- SLC10A7 (solute carrier family 10 member 7)

Weak evidence from HITS-CLIP, PMID 24906430 (1):
- NMNAT2 (nicotinamide nucleotide adenylyltransferase 2)

Weak evidence from PAR-CLIP, PMID 20371350 (4):
ZBTB18, CPSF6, MED4, SHLD2

Weak evidence from PAR-CLIP, PMID 21572407 (4):
FOXJ3, PTBP3, FICD, SUB1

Weak evidence from PAR-CLIP, PMID 22012620 (4):
HIF1A, TPM4, PHC1, ELK4

Weak evidence from PAR-CLIP, PMID 22291592 (2):
FITM2 NBEAL1

Weak evidence from PAR-CLIP, PMID 23446348 (1):
DONSON

Weak evidence from PAR-CLIP, PMID 23592263 (6):
- DDX6 (DEAD-box helicase 6)
- FOS (Fos proto-oncogene, AP-1 transcription factor subunit)
- LAMC1 (laminin subunit gamma 1)
- MRPS14 (mitochondrial ribosomal protein S14)
- UBN2 (ubinuclein 2)
- VAV3 (vav guanine nucleotide exchange factor 3)

Weak evidence from PAR-CLIP, PMID 24398324 (3):
PRICKLE2, ZNG1A, ZNG1E

Weak evidence from PAR-CLIP, PMID 26701625 (4):
NPAP1, PPP1R14B, DNAJB14, HSPA8

Weak evidence from PAR-CLIP, PMID 27292025 (4):
PPEF1, RHOB, TACO1, RDH10
